UDP-glucose 6-dehydrogenase (gene UGDH, UniProt P12378, BMDBP00848)

Organism: Bos taurus
Type: enzyme
EC: 1.1.1.22
General function: Cell wall/membrane/envelope biogenesis
Specific function: Involved in the biosynthesis of glycosaminoglycans; hyaluronan, chondroitin sulfate, and heparan sulfate.

Reactions:
Uridine diphosphate glucose + 2 NAD + Water => Uridine diphosphate glucuronic acid + 2 NADH

Pathways:
Nucleotide-sugar biosynthesis; UDP-alpha-D-glucuronate biosynthesis; UDP-alpha-D-glucuronate from UDP-alpha-D-glucose: step 1/1

Associated metabolites:
Uridine diphosphate glucose; Uridine diphosphate glucuronic acid; NADH